An enzyme

Name of this enzyme: Transferred to 1.14.19.64
EC 1.14.21.1
Class: Oxidoreductases > Acting on paired donors, with incorporation or reduction of molecular oxygen > With NADH or NADPH as one donor, and the other dehydrogenated

## Comment
* Transferred entry: (S)-stylopine synthase. Now EC 1.14.19.64, (S)-stylopine synthase

## History
* EC 1.14.21.1 created 2002, deleted 2018
